U3 small nucleolar RNA-associated protein 6
KEGG ortholog K14557
Symbol: UTP6

## Pathways
  Ribosome biogenesis in eukaryotes (map03008)

## Functional classification
  KEGG Orthology (KO) > Brite Hierarchies > Protein families: genetic information processing > Ribosome biogenesis
  Ribosome biogenesis > Eukaryotic type > 90S particles > U3 small nucleolar RNA-associated proteins

## Genes in model organisms
  Homo sapiens (human): UTP6
  Mus musculus (house mouse): Utp6
  Drosophila melanogaster (fruit fly): CG7246
  Saccharomyces cerevisiae (budding yeast): UTP6
  Arabidopsis thaliana (thale cress): AT4G28200
  Rattus norvegicus (rat): Utp6
  Danio rerio (zebrafish): utp6
  Schizosaccharomyces pombe (fission yeast): utp6
  Oryza sativa japonica (Japanese rice): 4328001

## References
  Dragon F et al. A large nucleolar U3 ribonucleoprotein required for 18S ribosomal RNA biogenesis. Nature 417:967-70 (2002) doi:10.1038/nature00769
  Perez-Fernandez J et al. The 90S preribosome is a multimodular structure that is assembled through a hierarchical mechanism. Mol Cell Biol 27:5414-29 (2007) doi:10.1128/MCB.00380-07
